DIBOA beta-D-glucoside (cpd40155) in ModelSEED biochemistry

formula C14H17NO9, charge 0; SMILES O=C1[C@@H](O[C@@H]2O[C@H](CO)[C@@H](O)[C@H](O)[C@H]2O)Oc2ccccc2N1O; InChIKey OUSLYTBGQGKTME-TWTZXXGESA-N

Synonyms: (R)-DIBOA beta-D-glucoside

ChEBI 63670

Formed in:
- UDP-glucose + DIBOA <=> UDP + H+ + DIBOA beta-D-glucoside (rxn50254)
Consumed in:
- O2 + 2-Oxoglutarate + DIBOA beta-D-glucoside => CO2 + Succinate + TRIBOA beta-D-glucoside (rxn50052)
- H2O + DIBOA beta-D-glucoside => D-Glucose + DIBOA (rxn50256)